Tetrachlorodibenzodioxin
Danio rerio, Comparative Toxicogenomics Database, MeSH D013749

Tetrachlorodibenzodioxin results in decreased expression of mRNA:
- acp5a, ak4, angptl5, angptl7, anxa6, aspn, bhmt, bmper, c1qc, c1qtnf5, calb2a, cd99l2, cdh11, cdkn1ca, cdo1, celf2, cfd, cki, cpn1, crip2, cxcl12a, cygb1, cyp26a1, cyp26b1, dact2, dhrs3a, dio2, dixdc1a, dlx1a, dpysl5a, drl, f13a1b, fabp7a, fkbp14, fkbp5, fkbp9, foxc1b, gadd45ba, gch2, gja1b, glula, gng3, gpd1b, grem2b, grna.1, grna.2, hapln1a, has2, hgd, hsd11b2, hsd17b8, serpinh1b, hsp70.3, hspb8, igf2a, igf2b, inppl1b, jun, kctd4, ldha, lgals2a, lman1, lmbr1l, lox, loxl2b, lrrc4ca, lrrtm1, mat1a, mdkb, mpdu1a, mstnb, mtmr1b, myca, mycb, myo1b, nr1d2a, olfm2a, p4ha1b, p4ha2, pabpc1b, pah, pcbd1, pcolce2b, pcp4a, plod1a, rbp4, rcn3, rgs2, runx2a, rxrga, scarb1, slc1a4, slc2a10, slc2a15b, slc7a3a, slit2, smox, snai2, sox9b, spon2b, syt4, tgfbr2b, thbs3a, TLN2, tob1b, tph1b, tppp3, twist1a, vcanb, vim, vmp1, wnt11, zic3 (PMID 16443690)
- acta2, actc1b, actn1, actr10, aldh8a1, anxa1a, anxa2a, apoeb, bhlhe40, bzw1a, cd63, cimap1b, col1a2, csnk2a1, ctsk, dcp1a, fn1b, gapdhs, gbgt1l4, grna, hbaa1, junba, krt18a.1, krt4, krt8, lgals3b, lgals3bp.1, lgmn, lipf, lratd1, lztfl1, mafbb, mdga2a, mid1ip1b, ncf1, ndrg1b, pcf11, pfkfb3, phpt1, plxnb1a, prtfdc1b, ptena, ptgdsb.1, rad1, rap1b, rbp2a, rpf2, rtkn2, s100a10b, selenop, siae, slc25a55a, slc3a2a, sox21a, stk3, tagln2, tfa, tpm4a, uck2a, vtg1, vtg2, vtg3, zfp36l1b (PMID 17884332)
- calr, cnmd, col5a2a, copz2, cxcr4b, dut, enkur, fbxo16, fgfr3, fkbp10b, fzd10, fzd8a, grik1a, hspb1, id2b, igfbp2a, kdelr2a, kdelr3, kera, klf2a, kpna2, lamb1a, lfng, marcksb, mb, mcm3, nae1, nr2f1a, nucb2b, orc3, orc5, pdia5, pdxka, postnb, prrx1b, rbfox1, rgma, rrbp1b, selenon, sephs1, slc39a7, snai1a, spag6, syngr2b, tfpia, tuba8l3, uba5, uggt2 (PMID 18495758)
- adh8a, anxa5b, bcl2l1, casp8, cat, ccnd1, cdkn1a, cxcr3.1, cyp2y3, dnaja3a, faslg, fmo5, hmox1a, hsp90b1, hspa14, hspa4b, hspe1, mdm2, mt2, nfkbiab, prdx2, serpine2, sod1, tnfrsfa, tnfsf10, tp53, traf4a (PMID 24349563)
- birc5a, bmpr1aa, ccna2, ccnb1, cdca8, cdk1, fen1, foxm1, hey2, kifc1, mcm2, mcm5, ndc80, nusap1, orc6, cenpm, pcna, phlda2, plk1, prim1, prkcbb, rad51, rad54l, rpa2, rrm2, ttk (PMID 16714409)
- bhlhe22, cahz, ccl34b.1, cd248a, col10a1a, cxcl12b, dact1, DAP1B, emid1, fabp4b, gadd45ba, il4i1, INHBE, lrata, mrc1b, osgn1, ponzr4, postna, rnasel3, sfrp2, six3b, slc2a1a, snrpc, ugt5g1 (PMID 30398377)
- ank3b, ankrd11, bmpr1aa, CADM2, CHRM5, ddhd2, fbxo38, GJD2, gpr22a, HLA-DRB1, il11ra, lamp3, NR1D2, nr5a2, nt5c1aa, NTRK3, RNF213, scmh1, selp, trim37, ttc34, ZNF180, ZNF235 (PMID 20055451)
- fabp10a, RNR1, RNR2, rpl13a, rpl39, rps18, tnnt2a (PMID 15716485)
- asb16, ddx4, lyz, nudt15 (PMID 27618130)
- arg2, arrdc2, krt15 (PMID 17961207)
- cishb, hpxa, pdha1a (PMID 35377459)
- dnmt3ab, dnmt3bb.1, dnmt3bb.3 (PMID 25732252)
- shha, shhb (PMID 16580747)
- cyp1c2 (PMID 20615557)
- ftr50 (PMID 29788325)
- mmp2 (PMID 17003102)
- neurog1 (PMID 14600291)
- tnfa (PMID 29902668)
- txna (PMID 31310794)

Tetrachlorodibenzodioxin results in increased expression of mRNA:
- adma, angpt4, angptl2b, aoc2, bicc1a, bmp4, bmp6, capn3b, ccn2b, ccr9a, cdkn1ba, cemip, col12a1a, crispld2, ctsl.1, cyp24a1, dhrs13l1, epas1b, ephb4b, fgf7, foxo1a, foxq1a, higd1a, hnf4g, iffo2b, il17rc, il6r, itga11b, kcnn1b, krt1-19d, mamdc2b, MCHR2, meox1, mlip, muc5.2, mxra8a, myoz3a, ncam3, nfe2l2b, nrxn1b, ostn, pappa2, pappab, pck1, pde2a, pfkpb, pkhd1l1.1, plekhh3, plin6, ptpn21, rbms2a, rnf38, sele, slc6a4a, slco2a1, snphb, spon2a, thbs1b, txn2, ugt1a6, ugt1b5, vcanb, wfikkn1 (PMID 30398377)
- ankha, arl4aa, ass1, bambia, bdnf, bmp2a, btbd6a, ca10a, ca2, capn2l, ccl27a, cxcl14, cyb5a, cyp1c1, dchs1b, dhrs1, dlx4b, egr1, emx3, etv4, ext1c, f5, fgf10a, fzd7a, gchfr, gpx1b, HES5, hey1, il17rd, insm1b, jag1a, lrrc4.1, mid1ip1l, mmp13a.1, msx2a, msx2b, nfe2l2a, nt5c2l1, p2rx4a, rem1, rhov, socs3b, sox19a, sox19b, sp8b, spry4, sqor, sst1.1, sult6b1, timp2b, tnni2b.1, ugt1b1, zdhhc2, znf511 (PMID 16443690)
- aldocb, anxa5b, arg2, bin2b, ccn1, ccn2a, cebpb, cldn3d, cry5, csnk1e, cul1b, dkk1b, dusp2, fbxo32, FZD7, gadd45bb, h1-10, hsp70.3, hsp90aa1.2, kctd12.1, mapk14a, mbd2, mst1, nccrp1, ncf1, plcxd3, ppdpfb, ppil1, rfx2, rspo1, s100z, slc16a3b, sox3, spon2b, stx11a, syt4, thbs1b, tpm4a, tspan7, uchl1, wif1, wwp1 (PMID 18495758)
- anxa11a, atp2a1, mt-atp6, cbr1, cmlc1, mt-co1, cry1a, cyp1b1, mt-cyb, gstp1.2, hadhb, mvp, myh7, MYL2, mt-nd2, mt-nd4l, mt-nd5, mt-nd6, ndufs1, nt5c3a, ppp1r14aa, sptb, tcp1, tmem50a (PMID 15716485)
- AHRR, atp1a1a.1, baz2a, calcrla, CLDN4, cpa1, dtx1, FOXF2, foxf2a, foxj1a, glipr2, IMPG2, KCNH2, KMT2C, mfap4.1, OPN1MW, per2, pxdn, tmem86b, zbtb16a, ZNF595, ZPLD1 (PMID 20055451)
- atp1a1a.3, bbc3, bcor, bhlhe41, cav3, cldn5a, edn1, gad1b, hes1, irx4a, itm2cb, mpx, mxi1, myog, nog1, pcdh10a, pik3r3b, sesn3, si, tcf15, tmem178a, tp53bp1 (PMID 16714409)
- ambp, apobb.1, btr22, cp, ctrb.1, f13a1b, fgb, fgg, hnf1bb, igfbp1a, nr2c2, rab5b, serpina1l, slc25a14, sp4, tgm2b, unk, vstm2lb (PMID 17884332)
- abcc2, cox6b1, cyp2k22, id2a, igf2b, mttp, nr5a1b, plvapa, sox9a, sox9b, star, ucp1, ugt5g1, vtg7 (PMID 27618130)
- acox1, gcga, gcgb, hsp70.1, ins, nudt15, sgk1, spata4 (PMID 29788325)
- CXXC5, ehd1b, gstt1b, hif1al, irf1b, metrn, pmp22b, ppm1la (PMID 23204111)
- ahrra, ahrrb, mmp13a.1, mmp9, tgfb1a (PMID 17003102)
- cyp1c2, ptgs1, ptgs2b (PMID 19403181)
- dnmt1, dnmt3ba, fosab (PMID 25732252)
- AHR, arnt2 (PMID 29107029)
- cxcl8a, nfkb2 (PMID 29902668)
- nfe2, nfe2l1b (PMID 30321412)
- ahr2 (PMID 11812923)
- cyp1a (PMID 11337868)
- cyp1a (PMID 11748833)
- cyp3a65 (PMID 15922010)
- foxq1b (PMID 17961207)
- hmox1a (PMID 14691204)
- hspa5 (PMID 24349563)
- S100A4 (PMID 12711416)
- tiparp (PMID 22403156)

Tetrachlorodibenzodioxin affects the expression of protein:
- ak2, anxa1a, anxa2a, arhgdia, blvrb, eef1b2, etfa, hnrnpa0b, hnrnpabb, hpdb, hsp70.3, hspa5, hspa8, hspd1, kctd12.2, mdh2, pgk1, pnp5b, prdx1, psmc5, ssb, stip1, tcp1, tpi1b, tpm4a, tpt1, wdr1 (PMID 29107029)

Tetrachlorodibenzodioxin results in decreased expression of protein:
- aldoaa, aldocb, ldhba, psma1, psma2b, psma4, psmb7 (PMID 29107029)
- inhbab, lhcgr (PMID 23851042)
- tcf21 (PMID 23135548)

Tetrachlorodibenzodioxin results in increased expression of protein:
- aldh1a2, mt2, ran, sult6b1 (PMID 29107029)
- ahr2 (PMID 12883077)
- cyp1a (PMID 12151636)

Tetrachlorodibenzodioxin results in increased activity of protein:
- ahr2, arnt2 (PMID 12130674)
- cyp1a (PMID 22194803)
- cyp1a (PMID 11748833)
- mmp9 (PMID 17003102)

Tetrachlorodibenzodioxin affects the expression of mRNA:
- dre-mir-27e, mir141, mir144, dre-mir-23b (PMID 22921993)

Tetrachlorodibenzodioxin binds to protein:
- ahr1a (PMID 12409613)
- ahr1b (PMID 16042621)
- ahr2 (PMID 12130674)

Tetrachlorodibenzodioxin affects the localization of protein:
- bmp4, notch1b (PMID 18477685)

Tetrachlorodibenzodioxin results in increased methylation of promoter:
- ahrra (PMID 25732252)

Tetrachlorodibenzodioxin analog results in increased expression of mRNA:
- cyp1a (PMID 26001051)

Tetrachlorodibenzodioxin results in decreased methylation of promoter:
- fosab (PMID 25732252)

Tetrachlorodibenzodioxin results in decreased expression of:
- sox9b (PMID 17003102)

Interactions in context:
- Cadmium inhibits the reaction [Tetrachlorodibenzodioxin results in increased expression of AHR mRNA] (PMID 29107029)
- 2-(1'H-indole-3'-carbonyl)thiazole-4-carboxylic acid methyl ester inhibits the reaction [Tetrachlorodibenzodioxin binds to AHR1A protein] (PMID 12409613)
- 6-formylindolo(3,2-b)carbazole inhibits the reaction [Tetrachlorodibenzodioxin binds to AHR1B protein] (PMID 19615353)
- Tetrachlorodibenzodioxin promotes the reaction [AHR1B protein binds to NFE2L1B promoter] (PMID 30321412)
- Tetrachlorodibenzodioxin promotes the reaction [AHR1B protein binds to NFE2L2A promoter] (PMID 30321412)
- Tetrachlorodibenzodioxin promotes the reaction [AHR1B protein binds to NFE2 promoter] (PMID 30321412)
- 6-formylindolo(3,2-b)carbazole inhibits the reaction [Tetrachlorodibenzodioxin binds to AHR2 protein] (PMID 19615353)
- AHR2 gene mutant form results in decreased susceptibility to Tetrachlorodibenzodioxin (PMID 30907958)
- AHR2 mutant form inhibits the reaction [Tetrachlorodibenzodioxin results in increased expression of CYP1C1 mRNA] (PMID 21504756)
- AHR2 mutant form inhibits the reaction [Tetrachlorodibenzodioxin results in increased expression of CYP1C2 mRNA] (PMID 21504756)
- AHR2 protein affects the reaction [Tetrachlorodibenzodioxin results in decreased expression of SHHA mRNA] (PMID 16580747)
- AHR2 protein affects the reaction [Tetrachlorodibenzodioxin results in decreased expression of SHHB mRNA] (PMID 16580747)
- AHR2 protein affects the reaction [Tetrachlorodibenzodioxin results in increased expression of AHRRA mRNA] (PMID 19494032)
- AHR2 protein affects the reaction [Tetrachlorodibenzodioxin results in increased expression of AHRRB mRNA] (PMID 19494032)
- AHR2 protein affects the reaction [Tetrachlorodibenzodioxin results in increased expression of and results in increased activity of CYP1A protein] (PMID 15322242)
- AHR2 protein affects the reaction [Tetrachlorodibenzodioxin results in increased expression of CYP1A mRNA] (PMID 19494032)
- AHR2 protein affects the reaction [Tetrachlorodibenzodioxin results in increased expression of FOXF2A mRNA] (PMID 20055451)
- AHR2 protein affects the susceptibility to Tetrachlorodibenzodioxin (PMID 16936225, 20554057, 22242167)
- AHR2 protein promotes the reaction [Tetrachlorodibenzodioxin results in increased expression of CYP1A mRNA] (PMID 15183118)
- AHR2 protein results in increased susceptibility to Tetrachlorodibenzodioxin (PMID 11072074, 12711302, 16214955)
- Tetrachlorodibenzodioxin promotes the reaction [AHR2 protein binds to ARNT protein] (PMID 16214955)
- Tetrachlorodibenzodioxin promotes the reaction [[ARNT protein alternative form binds to AHR2 protein] which binds to CYP1A promoter] (PMID 16306231)
- [Tetrachlorodibenzodioxin results in increased activity of AHR2 protein] which results in increased expression of CYP1A mRNA (PMID 12711302)
- Tetrachlorodibenzodioxin results in increased expression of and results in increased activity of AHR2 protein (PMID 14657521, 14736999)
- AHRRB protein affects the reaction [Tetrachlorodibenzodioxin results in increased expression of CYP1A mRNA] (PMID 19494032)
- AHRRB protein affects the reaction [Tetrachlorodibenzodioxin results in increased expression of CYP1B1 mRNA] (PMID 19494032)
- AHRRB protein affects the reaction [Tetrachlorodibenzodioxin results in increased expression of CYP1C1 mRNA] (PMID 19494032)
- Cadmium affects the reaction [Tetrachlorodibenzodioxin affects the expression of AK2 protein] (PMID 29107029)
- Cadmium inhibits the reaction [Tetrachlorodibenzodioxin results in increased expression of ALDH1A2 protein] (PMID 29107029)
- Cadmium inhibits the reaction [Tetrachlorodibenzodioxin results in decreased expression of ALDOAA protein] (PMID 29107029)
- Cadmium inhibits the reaction [Tetrachlorodibenzodioxin results in decreased expression of ALDOCB protein] (PMID 29107029)
- Cadmium affects the reaction [Tetrachlorodibenzodioxin affects the expression of ANXA1A protein] (PMID 29107029)
- Cadmium affects the reaction [Tetrachlorodibenzodioxin affects the expression of ANXA2A protein] (PMID 29107029)
- Cadmium affects the reaction [Tetrachlorodibenzodioxin affects the expression of ARHGDIA protein] (PMID 29107029)
- ARNT protein affects the susceptibility to Tetrachlorodibenzodioxin (PMID 16306231, 16936225, 20554057)
- ARNT protein promotes the reaction [Tetrachlorodibenzodioxin results in increased expression of CYP1A protein] (PMID 16214955)
- ARNT2 protein alternative form results in increased susceptibility to Tetrachlorodibenzodioxin (PMID 11072074)
- Cadmium inhibits the reaction [Tetrachlorodibenzodioxin results in increased expression of ARNT2 mRNA] (PMID 29107029)
- Cadmium affects the reaction [Tetrachlorodibenzodioxin affects the expression of BLVRB protein] (PMID 29107029)
- Tetrachlorodibenzodioxin inhibits the reaction [Estradiol results in increased expression of CYP19A1B mRNA] (PMID 17234648)
- 2-methyl-2H-pyrazole-3-carboxylic acid (2-methyl-4-o-tolylazophenyl)amide inhibits the reaction [Tetrachlorodibenzodioxin results in increased expression of CYP1A mRNA] (PMID 23377616)
- alpha-naphthoflavone promotes the reaction [Tetrachlorodibenzodioxin results in increased expression of CYP1A mRNA] (PMID 20615557)
- Cadmium inhibits the reaction [Tetrachlorodibenzodioxin results in increased expression of and results in increased activity of CYP1A protein] (PMID 29107029)
- Cadmium inhibits the reaction [Tetrachlorodibenzodioxin results in increased expression of CYP1A mRNA] (PMID 29107029)
- CYP1A protein results in increased susceptibility to Tetrachlorodibenzodioxin (PMID 12711302)
- Phenylthiourea inhibits the reaction [Tetrachlorodibenzodioxin results in increased expression of CYP1A mRNA] (PMID 15183118)
- Resveratrol promotes the reaction [Tetrachlorodibenzodioxin results in increased expression of CYP1A mRNA] (PMID 20615557)
- Tetrachlorodibenzodioxin results in increased expression of and results in increased activity of CYP1A protein (PMID 15322242, 29107029)
- alpha-naphthoflavone inhibits the reaction [Tetrachlorodibenzodioxin results in increased expression of CYP1B1 mRNA] (PMID 19403181)
- alpha-naphthoflavone inhibits the reaction [Tetrachlorodibenzodioxin results in increased expression of CYP1C1 mRNA] (PMID 19403181)
- alpha-naphthoflavone promotes the reaction [Tetrachlorodibenzodioxin results in increased expression of CYP1C1 mRNA] (PMID 20615557)
- [Tetrachlorodibenzodioxin co-treated with alpha-naphthoflavone] results in increased expression of CYP1C1 mRNA (PMID 20615557)
- [Tetrachlorodibenzodioxin co-treated with Resveratrol] results in increased expression of CYP1C1 mRNA (PMID 20615557)
- Resveratrol inhibits the reaction [Tetrachlorodibenzodioxin results in increased expression of CYP1C2 mRNA] (PMID 19403181)
- Cadmium affects the reaction [Tetrachlorodibenzodioxin affects the expression of EEF1B2 protein] (PMID 29107029)
- Cadmium affects the reaction [Tetrachlorodibenzodioxin affects the expression of ETFA protein] (PMID 29107029)
- alpha-naphthoflavone inhibits the reaction [Tetrachlorodibenzodioxin results in increased expression of FOXF2A mRNA] (PMID 20055451)
- Cadmium affects the reaction [Tetrachlorodibenzodioxin affects the expression of HNRNPA0B protein] (PMID 29107029)
- Cadmium affects the reaction [Tetrachlorodibenzodioxin affects the expression of HNRNPABB protein] (PMID 29107029)
- Cadmium affects the reaction [Tetrachlorodibenzodioxin affects the expression of HPDB protein] (PMID 29107029)
- Cadmium affects the reaction [Tetrachlorodibenzodioxin affects the expression of HSP70.3 protein] (PMID 29107029)
- Cadmium affects the reaction [Tetrachlorodibenzodioxin affects the expression of HSPA5 protein] (PMID 29107029)
- Cadmium affects the reaction [Tetrachlorodibenzodioxin affects the expression of HSPA8 protein] (PMID 29107029)
- Cadmium affects the reaction [Tetrachlorodibenzodioxin affects the expression of HSPD1 protein] (PMID 29107029)
- Cadmium affects the reaction [Tetrachlorodibenzodioxin affects the expression of KCTD12.2 protein] (PMID 29107029)
- Cadmium inhibits the reaction [Tetrachlorodibenzodioxin results in decreased expression of LDHBA protein] (PMID 29107029)
- Cadmium affects the reaction [Tetrachlorodibenzodioxin affects the expression of MDH2 protein] (PMID 29107029)
- Cadmium inhibits the reaction [Tetrachlorodibenzodioxin results in increased expression of MT2 protein] (PMID 29107029)
- Cadmium affects the reaction [Tetrachlorodibenzodioxin affects the expression of PGK1 protein] (PMID 29107029)
- Cadmium affects the reaction [Tetrachlorodibenzodioxin affects the expression of PNP5B protein] (PMID 29107029)
- Cadmium affects the reaction [Tetrachlorodibenzodioxin affects the expression of PRDX1 protein] (PMID 29107029)
- Cadmium inhibits the reaction [Tetrachlorodibenzodioxin results in decreased expression of PSMA1 protein] (PMID 29107029)
- Cadmium inhibits the reaction [Tetrachlorodibenzodioxin results in decreased expression of PSMA2 protein] (PMID 29107029)
- Cadmium inhibits the reaction [Tetrachlorodibenzodioxin results in decreased expression of PSMA4 protein] (PMID 29107029)
- Cadmium inhibits the reaction [Tetrachlorodibenzodioxin results in decreased expression of PSMB7 protein] (PMID 29107029)
- Cadmium affects the reaction [Tetrachlorodibenzodioxin affects the expression of PSMC5 protein] (PMID 29107029)
- PTGS2 protein results in increased susceptibility to Tetrachlorodibenzodioxin (PMID 18952116)
- alpha-naphthoflavone inhibits the reaction [Tetrachlorodibenzodioxin results in increased expression of PTGS2A mRNA] (PMID 19403181)
- alpha-naphthoflavone inhibits the reaction [Tetrachlorodibenzodioxin results in increased expression of PTGS2B mRNA] (PMID 19403181)
- Cadmium inhibits the reaction [Tetrachlorodibenzodioxin results in increased expression of RAN protein] (PMID 29107029)
- Cadmium affects the reaction [Tetrachlorodibenzodioxin affects the expression of SSB protein] (PMID 29107029)
- Cadmium affects the reaction [Tetrachlorodibenzodioxin affects the expression of STIP1 protein] (PMID 29107029)
- Cadmium inhibits the reaction [Tetrachlorodibenzodioxin results in increased expression of SULT6B1 protein] (PMID 29107029)
- TBXA2R protein results in increased susceptibility to Tetrachlorodibenzodioxin (PMID 18952116)
- TBXAS1 protein results in increased susceptibility to Tetrachlorodibenzodioxin (PMID 18952116)
- Cadmium affects the reaction [Tetrachlorodibenzodioxin affects the expression of TCP1 protein] (PMID 29107029)
- Cadmium affects the reaction [Tetrachlorodibenzodioxin affects the expression of TPI1B protein] (PMID 29107029)
- Cadmium affects the reaction [Tetrachlorodibenzodioxin affects the expression of TPM4A protein] (PMID 29107029)
- Cadmium affects the reaction [Tetrachlorodibenzodioxin affects the expression of TPT1 protein] (PMID 29107029)
- Cadmium affects the reaction [Tetrachlorodibenzodioxin affects the expression of WDR1 protein] (PMID 29107029)

Effects on cell and tissue processes:
- Tetrachlorodibenzodioxin results in increased apoptotic process, in Mesencephalon (PMID 12893971)
- Tetrachlorodibenzodioxin results in decreased cardiac atrium morphogenesis, in Embryo, Nonmammalian, Heart (PMID 15635151)
- Tetrachlorodibenzodioxin results in decreased cardiac muscle cell development, in Embryo, Nonmammalian, Heart (PMID 15635151)
- Tetrachlorodibenzodioxin results in decreased cardiac ventricle morphogenesis, in Embryo, Nonmammalian, Heart (PMID 15635151)
- Tetrachlorodibenzodioxin results in decreased fertilization (PMID 24470537)
- Tetrachlorodibenzodioxin affects gene expression, in Embryo, Nonmammalian (PMID 35377459)
- WFIKKN1 gene mutant form affects the reaction [Tetrachlorodibenzodioxin affects gene expression], in Embryo, Nonmammalian (PMID 35377459)
- Tetrachlorodibenzodioxin results in decreased heart looping, in Embryo, Nonmammalian, Heart (PMID 15635151)
- [Tetrachlorodibenzodioxin results in increased visual behavior] which results in increased multicellular organismal movement, in Embryo, Nonmammalian (PMID 30398377)
- Tetrachlorodibenzodioxin results in increased ncRNA transcription, in Embryo, Nonmammalian (PMID 30398377)
- 2-methyl-2H-pyrazole-3-carboxylic acid (2-methyl-4-o-tolylazophenyl)amide inhibits the reaction [Tetrachlorodibenzodioxin results in increased negative regulation of heart looping], in Embryo, Nonmammalian, Heart (PMID 23377616)
- Tetrachlorodibenzodioxin results in increased negative regulation of heart looping, in Embryo, Nonmammalian, Heart (PMID 23377616)
- Tetrachlorodibenzodioxin results in increased negative regulation of leukocyte proliferation, in Neutrophils (PMID 29902668)
- Tetrachlorodibenzodioxin results in increased negative regulation of male gonad development, in Testis, Spermatozoa, Spermatogonia (PMID 29788325)
- Tetrachlorodibenzodioxin results in increased positive regulation of DNA-binding transcription factor activity, in Hepatocytes, Cell Line (PMID 34654992)
- 2-methyl-2H-pyrazole-3-carboxylic acid (2-methyl-4-o-tolylazophenyl)amide inhibits the reaction [Tetrachlorodibenzodioxin affects regulation of heart rate], in Embryo, Nonmammalian, Heart (PMID 23377616)
- Tetrachlorodibenzodioxin affects regulation of heart rate, in Embryo, Nonmammalian, Heart (PMID 23377616)
- [Tetrachlorodibenzodioxin results in increased expression of CYP1A protein] which results in increased response to oxidative stress, in Mesencephalon, Endothelial Cells (PMID 12893971)
- Tetrachlorodibenzodioxin results in decreased spermatogenesis, in Testis, Spermatozoa, Spermatogonia (PMID 29788325)
- Tetrachlorodibenzodioxin results in increased visual behavior, in Embryo, Nonmammalian (PMID 30398377)
- Tetrachlorodibenzodioxin results in increased xenobiotic metabolic process, in Hepatocytes, Cell Line (PMID 34654992)
